gem (ZFIN:ZDB-GENE-060825-251)
Organism: Danio rerio
Type: Gene Ontology causal activity model

Annotated activities:
- gem has calcium channel regulator activity [direct assay: PMID 24992013]